# 5A. Fushi tarazu F1-like receptors
Organism: Homo sapiens
Source: scConnect, family

Members (2):
- NR5A1, NR5A2